cyclin-Q
KEGG ortholog K23964
Symbol: CCNQ, FAM58A

Diseases:
* STAR syndrome (H01156)

Functional classification:
* KEGG Orthology (KO) > Brite Hierarchies > Protein families: genetic information processing > Chromosome and associated proteins
* Chromosome and associated proteins > Eukaryotic type > Centrosome formation proteins > Cyclins

Genes in model organisms:
* Homo sapiens (human): CCNQ
* Mus musculus (house mouse): Ccnq
* Drosophila melanogaster (fruit fly): koko
* Rattus norvegicus (rat): Ccnq
* Danio rerio (zebrafish): ccnq

References:
* Unger S et al. Mutations in the cyclin family member FAM58A cause an X-linked dominant disorder characterized by syndactyly, telecanthus and anogenital and renal malformations. Nat Genet 40:287-9 (2008) doi:10.1038/ng.86
